XCR1
Class: G protein-coupled receptor
Family: Chemokine receptors
Genes: human XCR1; mouse Xcr1; rat Xcr1

Ligands:
- Endogenous: XCL1 [XCL1] (agonist, selective; pEC50 7.3; human; PMID 25497737)
- Endogenous: XCL2 [XCL2] (agonist, selective; pEC50 7.3; human; PMID 25497737)
- [125I]XCL1 (human) (agonist, full agonist; pKd 8.0; human; PMID 9632725)